Automatic matches of the figure's words to Homo sapiens gene names (unchecked): HGF, GRB2, GSK3B, DCC, CXCR4, CTNNB1, PI3

Caption: SLIT can inhibit invasion and promote a cell cycle arrest by blocking Wnt, HGF and SDF-1 signalling. The SLIT-ROBO can also prevent invasion and stimulate a cell cycle arrest directly by negatively regulating cdc42 activity. SLIT binding to ROBO also relieves inhibition of DCC by Netrin-1. This allows the activation of pro-apoptotic pathways through Caspase 3 and 9. SLIT can also bind and sequester Netrin-1 preventing its interaction with DCC and inhibitory role in apoptosis. Depending on the particular cellular environment, the SLIT-ROBO interaction can also promote and inhibit adhesion. The SLIT-ROBO interaction promotes adhesion in breast tumour cells and during mammary gland development, possibly by enhancing the association between E-cadherin and β-catenin at cell borders. However during formation of the heart lumen, SLIT-ROBO signalling antagonises E-cadherin/β-catenin mediated cell-cell adhesion. During neural development SLIT binding promotes an interaction between ROBO and N-cadherin. Subsequently β-catenin becomes disassociated from the complex and there is a reduction in cadherin mediated cell-cell adhesion. Black arrows represent promoting an activity while red arrows depict inhibiting an action.
Paper: The SLIT/ROBO pathway: a regulator of cell function with implications for the reproductive system. Rachel E Dickinson, et al. Reproduction. ;139(4):697-704. PMC2971463, Figure 3
Pathway figure: SLIT/ROBO pathway: a regulator of cell function with implications for the reproductive system
